Organism: Bos taurus
Type: enzyme
General function: Energy production and conversion
Specific function: Core subunit of the mitochondrial membrane respiratory chain NADH dehydrogenase (Complex I) that is believed to belong to the minimal assembly required for catalysis. Complex I functions in the transfer of electrons from NADH to the respiratory chain. The immediate electron acceptor for the enzyme is believed to be ubiquinone.

Associated metabolites
NAD; Ubiquinol; QH2; NADH; Ubiquinone; Ubiquinol-6

Protein: NADH-ubiquinone oxidoreductase chain 2 (gene ND2, UniProt B1P0M6, BMDBP00312)